2'-deoxythymidylyl-(3'-5')-2'-deoxyadenosine
Homo sapiens, Comparative Toxicogenomics Database, MeSH C028145

2'-deoxythymidylyl-(3'-5')-2'-deoxyadenosine results in decreased activity of protein:
- NOTCH1 (PMID 20348013)

Interactions in context:
- [2'-deoxythymidylyl-(3'-5')-2'-deoxyadenosine results in decreased activity of NOTCH1 protein] which affects the expression of ACTA2 protein (PMID 20348013)
- [2'-deoxythymidylyl-(3'-5')-2'-deoxyadenosine results in decreased activity of NOTCH1 protein] which affects the expression of CDH1 protein (PMID 20348013)
- 2'-deoxythymidylyl-(3'-5')-2'-deoxyadenosine inhibits the reaction [4-(N-methyl-N-nitrosamino)-1-(3-pyridyl)-1-butanone results in increased expression of HES1 mRNA] (PMID 28321046)
- [2'-deoxythymidylyl-(3'-5')-2'-deoxyadenosine results in decreased activity of NOTCH1 protein] which affects the expression of MMP2 protein (PMID 20348013)
- [2'-deoxythymidylyl-(3'-5')-2'-deoxyadenosine results in decreased activity of NOTCH1 protein] which affects the expression of MMP9 protein (PMID 20348013)
- [2'-deoxythymidylyl-(3'-5')-2'-deoxyadenosine results in decreased activity of NOTCH1 protein] which affects the expression of SNAI1 protein (PMID 20348013)
